lipopolysaccharide, E. coli O26-B6 (part 1 of 2)
Mus musculus, Comparative Toxicogenomics Database, MeSH C433788

Lipopolysaccharide, E. coli O26-B6 results in increased expression of mRNA:
- Mir146, Mir146b, Mir155, Mir21a, Socs1 (PMID 22546503)
- Il1b, Il6, Nos2, Tnf (PMID 12175822)
- Abcc1, Abcc5 (PMID 22942241)
- Ccl2, Ptgs2 (PMID 21565208)
- Ccl3, Ccl5 (PMID 21693323)
- Edn1, Il10 (PMID 25230003)
- Sod2, Tnfsf10 (PMID 26470730)
- Cnr2 (PMID 30232034)
- Cxcl10 (PMID 19533603)
- Tspo (PMID 21745355)

Lipopolysaccharide, E. coli O26-B6 results in increased expression of protein:
- Icam1, Pecam1, Sele, Selp, Vcam1 (PMID 21664406)
- Abcc1, Abcc5 (PMID 22942241)
- Cybb, Tlr4 (PMID 24211520)
- Ifng, Il10 (PMID 21693323)
- Il6, Tnf (PMID 11123379)
- Nfkb1, Rela (PMID 22542583)
- Ccl2 (PMID 22465845)
- Cxcl10 (PMID 19533603)
- Il1b (PMID 19735705)
- Nos2 (PMID 12175822)
- Ptgs2 (PMID 21565208)

Lipopolysaccharide, E. coli O26-B6 results in decreased expression of mRNA:
- Abcb1a, Abcb1b, Abcc2, Abcc3, Abcg2 (PMID 22942241)
- Adh1, Aldh2 (PMID 31870920)
- Bcl2 (PMID 26470730)

Lipopolysaccharide, E. coli O26-B6 results in decreased expression of protein:
- Abcc4, Abcg2 (PMID 22942241)
- Hnf4a (PMID 31870920)
- Nfkbia (PMID 22542583)

Lipopolysaccharide, E. coli O26-B6 results in increased secretion of protein:
- Il6, Tnf (PMID 21664406)
- Ccl2 (PMID 22465845)
- Il1b (PMID 22542583)

Lipopolysaccharide, E. coli O26-B6 results in increased phosphorylation of protein:
- Mapk1, Mapk3 (PMID 21693323)
- Chuk (PMID 36219321)

Lipopolysaccharide, E. coli O26-B6 affects the localization of protein:
- Nfkb1 (PMID 22542583)
- Rela (PMID 12175822)

Lipopolysaccharide, E. coli O26-B6 results in increased activity of protein:
- Nos2 (PMID 31202640)
- Rela (PMID 19533603)

Lipopolysaccharide, E. coli O26-B6 affects the expression of protein:
- Hnf1a (PMID 31870920)

Interactions in context:
- 3-(4-methylphenylsulfonyl)-2-propenenitrile inhibits the reaction [lipopolysaccharide, E. coli O26-B6 results in decreased expression of ABCB1A mRNA] (PMID 22942241)
- 3-(4-methylphenylsulfonyl)-2-propenenitrile promotes the reaction [lipopolysaccharide, E. coli O26-B6 results in increased expression of ABCC5 mRNA] (PMID 22942241)
- lipopolysaccharide, E. coli O26-B6 results in decreased expression of and results in decreased activity of ADH1 protein (PMID 31870920)
- lipopolysaccharide, E. coli O26-B6 results in decreased expression of and results in decreased activity of ALDH2 protein (PMID 31870920)
- lipopolysaccharide, E. coli O26-B6 results in increased phosphorylation of and affects the localization of ATF2 protein (PMID 36219321)
- nuciferine inhibits the reaction [lipopolysaccharide, E. coli O26-B6 results in increased phosphorylation of and affects the localization of ATF2 protein] (PMID 36219321)
- SB 203580 inhibits the reaction [lipopolysaccharide, E. coli O26-B6 affects the localization of ATF2 protein] (PMID 36219321)
- FOXO3 protein affects the reaction [lipopolysaccharide, E. coli O26-B6 results in decreased expression of BCL2 mRNA] (PMID 26470730)
- eupatilin inhibits the reaction [lipopolysaccharide, E. coli O26-B6 results in increased expression of CCL2 mRNA] (PMID 21565208)
- hydroquinone inhibits the reaction [[IFNG protein co-treated with lipopolysaccharide, E. coli O26-B6] results in increased secretion of CCL2 protein] (PMID 22465845)
- hydroquinone inhibits the reaction [lipopolysaccharide, E. coli O26-B6 results in increased expression of CCL2 mRNA] (PMID 22465845)
- hydroquinone inhibits the reaction [lipopolysaccharide, E. coli O26-B6 results in increased expression of CCL2 protein] (PMID 22465845)
- hydroquinone inhibits the reaction [lipopolysaccharide, E. coli O26-B6 results in increased secretion of CCL2 protein] (PMID 22465845)
- [IFNG protein co-treated with lipopolysaccharide, E. coli O26-B6] results in increased secretion of CCL2 protein (PMID 22465845)
- lipopolysaccharide, E. coli O26-B6 results in increased expression of [CHUK protein binds to IKBKB protein] (PMID 22542583)
- nuciferine inhibits the reaction [lipopolysaccharide, E. coli O26-B6 results in increased phosphorylation of CHUK protein] (PMID 36219321)
- paeonol inhibits the reaction [lipopolysaccharide, E. coli O26-B6 results in increased expression of [CHUK protein binds to IKBKB protein]] (PMID 22542583)
- [HU 308 co-treated with lipopolysaccharide, E. coli O26-B6] results in increased expression of CNR2 mRNA (PMID 30232034)
- bazedoxifene inhibits the reaction [lipopolysaccharide, E. coli O26-B6 results in increased expression of CXCL10 mRNA] (PMID 19533603)
- bazedoxifene inhibits the reaction [lipopolysaccharide, E. coli O26-B6 results in increased expression of CXCL10 protein] (PMID 19533603)
- Estradiol inhibits the reaction [lipopolysaccharide, E. coli O26-B6 results in increased expression of CXCL10 mRNA] (PMID 19533603)
- Estradiol inhibits the reaction [lipopolysaccharide, E. coli O26-B6 results in increased expression of CXCL10 protein] (PMID 19533603)
- Fulvestrant inhibits the reaction [bazedoxifene inhibits the reaction [lipopolysaccharide, E. coli O26-B6 results in increased expression of CXCL10 mRNA]] (PMID 19533603)
- Fulvestrant inhibits the reaction [Ospemifene inhibits the reaction [lipopolysaccharide, E. coli O26-B6 results in increased expression of CXCL10 mRNA]] (PMID 19533603)
- Ospemifene inhibits the reaction [lipopolysaccharide, E. coli O26-B6 results in increased expression of CXCL10 mRNA] (PMID 19533603)
- Ospemifene inhibits the reaction [lipopolysaccharide, E. coli O26-B6 results in increased expression of CXCL10 protein] (PMID 19533603)
- Raloxifene Hydrochloride inhibits the reaction [lipopolysaccharide, E. coli O26-B6 results in increased expression of CXCL10 mRNA] (PMID 19533603)
- Raloxifene Hydrochloride inhibits the reaction [lipopolysaccharide, E. coli O26-B6 results in increased expression of CXCL10 protein] (PMID 19533603)
- Tamoxifen inhibits the reaction [lipopolysaccharide, E. coli O26-B6 results in increased expression of CXCL10 mRNA] (PMID 19533603)
- Tamoxifen inhibits the reaction [lipopolysaccharide, E. coli O26-B6 results in increased expression of CXCL10 protein] (PMID 19533603)
- 1-Methyl-4-phenylpyridinium promotes the reaction [[lipopolysaccharide, E. coli O26-B6 co-treated with IFNG protein] results in increased expression of CYBB mRNA] (PMID 30686998)
- [lipopolysaccharide, E. coli O26-B6 co-treated with IFNG protein] results in increased expression of CYBB mRNA (PMID 30686998)
- Rotenone inhibits the reaction [[lipopolysaccharide, E. coli O26-B6 co-treated with IFNG protein] results in increased expression of CYBB mRNA] (PMID 30686998)
- schizandrol B inhibits the reaction [lipopolysaccharide, E. coli O26-B6 results in increased expression of CYBB protein] (PMID 24211520)
- cyclo(Trp-Asp-Pro-Val-Leu) inhibits the reaction [lipopolysaccharide, E. coli O26-B6 results in increased expression of EDN1 mRNA] (PMID 25230003)
- FOXO3 protein affects the reaction [lipopolysaccharide, E. coli O26-B6 results in increased expression of TNFSF10 mRNA] (PMID 26470730)
- [lipopolysaccharide, E. coli O26-B6 co-treated with TNF protein co-treated with IFNG protein] results in increased expression of GCH1 mRNA (PMID 12566086)
- Rosiglitazone inhibits the reaction [[lipopolysaccharide, E. coli O26-B6 co-treated with TNF protein co-treated with IFNG protein] results in increased expression of GCH1 mRNA] (PMID 12566086)
- [lipopolysaccharide, E. coli O26-B6 co-treated with IFNG protein] results in increased expression of HIF1A mRNA (PMID 30686998)
- Rotenone inhibits the reaction [[lipopolysaccharide, E. coli O26-B6 co-treated with IFNG protein] results in increased expression of HIF1A mRNA] (PMID 30686998)
- [lipopolysaccharide, E. coli O26-B6 co-treated with IFNG protein] results in increased expression of HK1 mRNA (PMID 30686998)
- [lipopolysaccharide, E. coli O26-B6 co-treated with IFNG protein] results in increased expression of HK2 mRNA (PMID 30686998)
- Progesterone inhibits the reaction [lipopolysaccharide, E. coli O26-B6 results in increased expression of IFNB1 mRNA] (PMID 22546503)
- 1-Methyl-4-phenylpyridinium inhibits the reaction [[lipopolysaccharide, E. coli O26-B6 co-treated with IFNG protein] results in increased expression of IL1B mRNA] (PMID 30686998)
- 1-Methyl-4-phenylpyridinium inhibits the reaction [[lipopolysaccharide, E. coli O26-B6 co-treated with IFNG protein] results in increased expression of IL1B protein] (PMID 30686998)
- 1-Methyl-4-phenylpyridinium inhibits the reaction [[lipopolysaccharide, E. coli O26-B6 co-treated with IFNG protein] results in increased expression of IL6 protein] (PMID 30686998)
- 1-Methyl-4-phenylpyridinium promotes the reaction [[lipopolysaccharide, E. coli O26-B6 co-treated with IFNG protein] results in increased expression of PTGS2 mRNA] (PMID 30686998)
- [lipopolysaccharide, E. coli O26-B6 co-treated with IFNG protein] results in decreased expression of SHPK mRNA (PMID 30686998)
- [lipopolysaccharide, E. coli O26-B6 co-treated with IFNG protein] results in increased expression of IL1B mRNA (PMID 30686998)
- [lipopolysaccharide, E. coli O26-B6 co-treated with IFNG protein] results in increased expression of IL1B protein (PMID 30686998)
- [lipopolysaccharide, E. coli O26-B6 co-treated with IFNG protein] results in increased expression of IL6 mRNA (PMID 30686998)
- [lipopolysaccharide, E. coli O26-B6 co-treated with IFNG protein] results in increased expression of IL6 protein (PMID 30686998)
- [lipopolysaccharide, E. coli O26-B6 co-treated with IFNG protein] results in increased expression of NOS2 mRNA (PMID 30686998)
- [lipopolysaccharide, E. coli O26-B6 co-treated with IFNG protein] results in increased expression of PFKP mRNA (PMID 30686998)
- [lipopolysaccharide, E. coli O26-B6 co-treated with IFNG protein] results in increased expression of PTGS2 mRNA (PMID 30686998)
- [lipopolysaccharide, E. coli O26-B6 co-treated with IFNG protein] results in increased expression of SLC2A1 mRNA (PMID 30686998)
- [lipopolysaccharide, E. coli O26-B6 co-treated with IFNG protein] results in increased expression of TNF mRNA (PMID 30686998)
- [lipopolysaccharide, E. coli O26-B6 co-treated with IFNG protein] results in increased expression of TNF protein (PMID 30686998)
- [lipopolysaccharide, E. coli O26-B6 co-treated with IFNG protein] results in increased susceptibility to 1-Methyl-4-phenylpyridinium (PMID 30686998)
- [lipopolysaccharide, E. coli O26-B6 co-treated with IFNG protein] results in increased susceptibility to Rotenone (PMID 30686998)
- [lipopolysaccharide, E. coli O26-B6 co-treated with TNF protein co-treated with IFNG protein] results in decreased expression of NOS3 mRNA (PMID 12566086)
- [lipopolysaccharide, E. coli O26-B6 co-treated with TNF protein co-treated with IFNG protein] results in increased expression of NOS2 mRNA (PMID 12566086)
- Rosiglitazone inhibits the reaction [[lipopolysaccharide, E. coli O26-B6 co-treated with TNF protein co-treated with IFNG protein] results in decreased expression of NOS3 mRNA] (PMID 12566086)
- Rosiglitazone inhibits the reaction [[lipopolysaccharide, E. coli O26-B6 co-treated with TNF protein co-treated with IFNG protein] results in increased expression of NOS2 mRNA] (PMID 12566086)
- Rotenone inhibits the reaction [[lipopolysaccharide, E. coli O26-B6 co-treated with IFNG protein] results in increased expression of IL1B mRNA] (PMID 30686998)
- Rotenone inhibits the reaction [[lipopolysaccharide, E. coli O26-B6 co-treated with IFNG protein] results in increased expression of IL1B protein] (PMID 30686998)
- Rotenone inhibits the reaction [[lipopolysaccharide, E. coli O26-B6 co-treated with IFNG protein] results in increased expression of IL6 mRNA] (PMID 30686998)
- Rotenone inhibits the reaction [[lipopolysaccharide, E. coli O26-B6 co-treated with IFNG protein] results in increased expression of IL6 protein] (PMID 30686998)
- Rotenone inhibits the reaction [[lipopolysaccharide, E. coli O26-B6 co-treated with IFNG protein] results in increased expression of NOS2 mRNA] (PMID 30686998)
- Rotenone inhibits the reaction [[lipopolysaccharide, E. coli O26-B6 co-treated with IFNG protein] results in increased expression of PFKP mRNA] (PMID 30686998)
- Rotenone inhibits the reaction [[lipopolysaccharide, E. coli O26-B6 co-treated with IFNG protein] results in increased expression of PTGS2 mRNA] (PMID 30686998)
- Rotenone inhibits the reaction [[lipopolysaccharide, E. coli O26-B6 co-treated with IFNG protein] results in increased expression of TNF mRNA] (PMID 30686998)
- Rotenone inhibits the reaction [[lipopolysaccharide, E. coli O26-B6 co-treated with IFNG protein] results in increased expression of TNF protein] (PMID 30686998)
- Rotenone results in increased susceptibility to [lipopolysaccharide, E. coli O26-B6 co-treated with IFNG protein] (PMID 30686998)
- cyclo(Trp-Asp-Pro-Val-Leu) promotes the reaction [lipopolysaccharide, E. coli O26-B6 results in increased expression of IL10 mRNA] (PMID 25230003)
- cyclo(Trp-Asp-Pro-Val-Leu) promotes the reaction [lipopolysaccharide, E. coli O26-B6 results in increased expression of IL10 protein] (PMID 25230003)
- 3-(4-methylphenylsulfonyl)-2-propenenitrile inhibits the reaction [lipopolysaccharide, E. coli O26-B6 results in increased expression of IL1B mRNA] (PMID 22942241)
- cyclo(Trp-Asp-Pro-Val-Leu) inhibits the reaction [lipopolysaccharide, E. coli O26-B6 results in increased expression of IL1B protein] (PMID 25230003)
- eupatilin inhibits the reaction [lipopolysaccharide, E. coli O26-B6 results in increased expression of IL1B mRNA] (PMID 21565208)
- [lipopolysaccharide, E. coli O26-B6 co-treated with cyclo(Trp-Asp-Pro-Val-Leu)] results in increased expression of IL1B mRNA (PMID 25230003)
- nuciferine inhibits the reaction [lipopolysaccharide, E. coli O26-B6 results in increased secretion of IL1B protein] (PMID 36219321)
- paeonol inhibits the reaction [lipopolysaccharide, E. coli O26-B6 results in increased expression of IL1B mRNA] (PMID 22542583)
- paeonol inhibits the reaction [lipopolysaccharide, E. coli O26-B6 results in increased expression of IL1B protein] (PMID 22542583)
- paeonol inhibits the reaction [lipopolysaccharide, E. coli O26-B6 results in increased secretion of IL1B protein] (PMID 22542583)
- pyrrolidine dithiocarbamic acid inhibits the reaction [lipopolysaccharide, E. coli O26-B6 results in increased expression of IL1B mRNA] (PMID 21565208)
- schizandrol B inhibits the reaction [lipopolysaccharide, E. coli O26-B6 results in increased expression of IL1B mRNA] (PMID 24211520)
- schizandrol B inhibits the reaction [lipopolysaccharide, E. coli O26-B6 results in increased expression of IL1B protein] (PMID 24211520)
- Testosterone Propionate promotes the reaction [lipopolysaccharide, E. coli O26-B6 results in increased expression of IL1B mRNA] (PMID 21745355)
- TLR4 protein promotes the reaction [lipopolysaccharide, E. coli O26-B6 results in increased expression of IL1B mRNA] (PMID 19735705)
- 3-(4-methylphenylsulfonyl)-2-propenenitrile inhibits the reaction [lipopolysaccharide, E. coli O26-B6 results in increased expression of IL6 mRNA] (PMID 22942241)
- bazedoxifene inhibits the reaction [lipopolysaccharide, E. coli O26-B6 results in increased expression of IL6 mRNA] (PMID 19533603)
- bazedoxifene inhibits the reaction [lipopolysaccharide, E. coli O26-B6 results in increased expression of IL6 protein] (PMID 19533603)
- cyclo(Trp-Asp-Pro-Val-Leu) affects the reaction [lipopolysaccharide, E. coli O26-B6 results in increased expression of IL6 protein] (PMID 25230003)
- Estradiol inhibits the reaction [lipopolysaccharide, E. coli O26-B6 results in increased expression of IL6 mRNA] (PMID 19533603)
- Estradiol inhibits the reaction [lipopolysaccharide, E. coli O26-B6 results in increased expression of IL6 protein] (PMID 19533603)
- eupatilin inhibits the reaction [lipopolysaccharide, E. coli O26-B6 results in increased expression of IL6 mRNA] (PMID 21565208)
- Fulvestrant inhibits the reaction [bazedoxifene inhibits the reaction [lipopolysaccharide, E. coli O26-B6 results in increased expression of IL6 mRNA]] (PMID 19533603)
- Fulvestrant inhibits the reaction [Ospemifene inhibits the reaction [lipopolysaccharide, E. coli O26-B6 results in increased expression of IL6 mRNA]] (PMID 19533603)
- Genistein inhibits the reaction [lipopolysaccharide, E. coli O26-B6 results in increased expression of IL6 protein] (PMID 11123379)
- [lipopolysaccharide, E. coli O26-B6 co-treated with cyclo(Trp-Asp-Pro-Val-Leu)] results in increased expression of IL6 mRNA (PMID 25230003)
- luteolin-7-glucoside inhibits the reaction [lipopolysaccharide, E. coli O26-B6 results in increased expression of IL6 protein] (PMID 11123379)
- Luteolin inhibits the reaction [lipopolysaccharide, E. coli O26-B6 results in increased expression of IL6 protein] (PMID 11123379)
- Mercuric Chloride promotes the reaction [lipopolysaccharide, E. coli O26-B6 results in increased expression of IL6 mRNA] (PMID 12175822)
- MIR155 mRNA inhibits the reaction [Progesterone inhibits the reaction [lipopolysaccharide, E. coli O26-B6 results in increased expression of IL6 protein]] (PMID 22546503)
- MIR155 mRNA promotes the reaction [lipopolysaccharide, E. coli O26-B6 results in increased expression of IL6 protein] (PMID 22546503)
- neurostatin inhibits the reaction [lipopolysaccharide, E. coli O26-B6 results in increased expression of IL6 mRNA] (PMID 31202640)
- nuciferine inhibits the reaction [lipopolysaccharide, E. coli O26-B6 results in increased secretion of IL6 protein] (PMID 36219321)
- Ospemifene inhibits the reaction [lipopolysaccharide, E. coli O26-B6 results in increased expression of IL6 mRNA] (PMID 19533603)
- Ospemifene inhibits the reaction [lipopolysaccharide, E. coli O26-B6 results in increased expression of IL6 protein] (PMID 19533603)
- paeonol inhibits the reaction [lipopolysaccharide, E. coli O26-B6 results in increased expression of IL6 mRNA] (PMID 22542583)
- paeonol inhibits the reaction [lipopolysaccharide, E. coli O26-B6 results in increased expression of IL6 protein] (PMID 22542583)
- paeonol inhibits the reaction [lipopolysaccharide, E. coli O26-B6 results in increased secretion of IL6 protein] (PMID 22542583)
- Progesterone inhibits the reaction [lipopolysaccharide, E. coli O26-B6 results in increased expression of IL6 protein] (PMID 22546503)
- Quercetin inhibits the reaction [lipopolysaccharide, E. coli O26-B6 results in increased expression of IL6 protein] (PMID 11123379)
- Raloxifene Hydrochloride inhibits the reaction [lipopolysaccharide, E. coli O26-B6 results in increased expression of IL6 mRNA] (PMID 19533603)
- Raloxifene Hydrochloride inhibits the reaction [lipopolysaccharide, E. coli O26-B6 results in increased expression of IL6 protein] (PMID 19533603)
- schizandrol B inhibits the reaction [lipopolysaccharide, E. coli O26-B6 results in increased expression of IL6 mRNA] (PMID 24211520)
- schizandrol B inhibits the reaction [lipopolysaccharide, E. coli O26-B6 results in increased expression of IL6 protein] (PMID 24211520)
- Tamoxifen inhibits the reaction [lipopolysaccharide, E. coli O26-B6 results in increased expression of IL6 mRNA] (PMID 19533603)
- Tamoxifen inhibits the reaction [lipopolysaccharide, E. coli O26-B6 results in increased expression of IL6 protein] (PMID 19533603)
- Testosterone Propionate promotes the reaction [lipopolysaccharide, E. coli O26-B6 results in increased expression of IL6 mRNA] (PMID 21745355)
- TLR4 protein promotes the reaction [lipopolysaccharide, E. coli O26-B6 results in increased expression of IL6 mRNA] (PMID 19735705)
- TGFB1 protein inhibits the reaction [lipopolysaccharide, E. coli O26-B6 results in increased phosphorylation of MAPK1 protein] (PMID 21693323)
- TGFB1 protein inhibits the reaction [lipopolysaccharide, E. coli O26-B6 results in increased phosphorylation of MAPK3 protein] (PMID 21693323)
- Progesterone promotes the reaction [lipopolysaccharide, E. coli O26-B6 results in increased expression of MIR146 mRNA] (PMID 22546503)
- Progesterone inhibits the reaction [lipopolysaccharide, E. coli O26-B6 results in increased expression of MIR155 mRNA] (PMID 22546503)
- [3-(4-methylphenylsulfonyl)-2-propenenitrile co-treated with lipopolysaccharide, E. coli O26-B6] results in increased expression of NFE2L2 mRNA (PMID 22942241)
- paeonol inhibits the reaction [lipopolysaccharide, E. coli O26-B6 affects the localization of NFKB1 protein] (PMID 22542583)
- paeonol inhibits the reaction [lipopolysaccharide, E. coli O26-B6 results in increased expression of NFKB1 protein] (PMID 22542583)
- eupatilin inhibits the reaction [lipopolysaccharide, E. coli O26-B6 results in increased phosphorylation of and results in increased degradation of NFKBIA protein] (PMID 21565208)
- lipopolysaccharide, E. coli O26-B6 results in decreased expression of and results in increased phosphorylation of NFKBIA protein (PMID 11123379, 36219321)
- lipopolysaccharide, E. coli O26-B6 results in increased phosphorylation of and results in increased degradation of NFKBIA protein (PMID 21565208)
- Luteolin inhibits the reaction [lipopolysaccharide, E. coli O26-B6 results in decreased expression of and results in increased phosphorylation of NFKBIA protein] (PMID 11123379)
- nuciferine inhibits the reaction [lipopolysaccharide, E. coli O26-B6 results in decreased expression of and results in increased phosphorylation of NFKBIA protein] (PMID 36219321)
- paeonol inhibits the reaction [lipopolysaccharide, E. coli O26-B6 results in decreased expression of NFKBIA protein] (PMID 22542583)
- eupatilin inhibits the reaction [lipopolysaccharide, E. coli O26-B6 results in increased expression of NOS2 mRNA] (PMID 21565208)
- eupatilin inhibits the reaction [lipopolysaccharide, E. coli O26-B6 results in increased expression of NOS2 protein] (PMID 21565208)
- ganglioside, GD1a analog inhibits the reaction [[lipopolysaccharide, E. coli O26-B6 results in increased activity of NOS2 protein] which results in increased secretion of Nitrites] (PMID 31202640)
- ganglioside, GD1a inhibits the reaction [[lipopolysaccharide, E. coli O26-B6 results in increased activity of NOS2 protein] which results in increased secretion of Nitrites] (PMID 31202640)
- ganglioside, GD1b analog inhibits the reaction [[lipopolysaccharide, E. coli O26-B6 results in increased activity of NOS2 protein] which results in increased secretion of Nitrites] (PMID 31202640)
- ganglioside, GD1b inhibits the reaction [[lipopolysaccharide, E. coli O26-B6 results in increased activity of NOS2 protein] which results in increased secretion of Nitrites] (PMID 31202640)
- [lipopolysaccharide, E. coli O26-B6 results in increased activity of NOS2 protein] which results in increased secretion of Nitrites (PMID 31202640)
- Mercuric Chloride inhibits the reaction [lipopolysaccharide, E. coli O26-B6 results in increased expression of NOS2 mRNA] (PMID 12175822)
- Mercuric Chloride inhibits the reaction [lipopolysaccharide, E. coli O26-B6 results in increased expression of NOS2 protein] (PMID 12175822)
- neurostatin inhibits the reaction [[lipopolysaccharide, E. coli O26-B6 results in increased activity of NOS2 protein] which results in increased secretion of Nitrites] (PMID 31202640)
- neurostatin inhibits the reaction [lipopolysaccharide, E. coli O26-B6 results in increased expression of NOS2 mRNA] (PMID 31202640)
- nuciferine inhibits the reaction [lipopolysaccharide, E. coli O26-B6 results in increased expression of NOS2 mRNA] (PMID 36219321)
- paeonol inhibits the reaction [lipopolysaccharide, E. coli O26-B6 results in increased expression of NOS2 mRNA] (PMID 22542583)
- paeonol inhibits the reaction [lipopolysaccharide, E. coli O26-B6 results in increased expression of NOS2 protein] (PMID 22542583)
- pyrrolidine dithiocarbamic acid inhibits the reaction [lipopolysaccharide, E. coli O26-B6 results in increased expression of NOS2 mRNA] (PMID 21565208)
- schizandrol B inhibits the reaction [lipopolysaccharide, E. coli O26-B6 results in increased expression of NOS2 mRNA] (PMID 24211520)
- schizandrol B inhibits the reaction [lipopolysaccharide, E. coli O26-B6 results in increased expression of NOS2 protein] (PMID 24211520)
- trisialoganglioside GT1 analog inhibits the reaction [[lipopolysaccharide, E. coli O26-B6 results in increased activity of NOS2 protein] which results in increased secretion of Nitrites] (PMID 31202640)
- trisialoganglioside GT1 inhibits the reaction [[lipopolysaccharide, E. coli O26-B6 results in increased activity of NOS2 protein] which results in increased secretion of Nitrites] (PMID 31202640)
- lipopolysaccharide, E. coli O26-B6 promotes the reaction [3-(4-methylphenylsulfonyl)-2-propenenitrile results in increased expression of NQO1 mRNA] (PMID 22942241)
- eupatilin inhibits the reaction [lipopolysaccharide, E. coli O26-B6 results in increased expression of PTGS2 mRNA] (PMID 21565208)
- eupatilin inhibits the reaction [lipopolysaccharide, E. coli O26-B6 results in increased expression of PTGS2 protein] (PMID 21565208)
- nuciferine inhibits the reaction [lipopolysaccharide, E. coli O26-B6 results in increased expression of PTGS2 mRNA] (PMID 36219321)
- paeonol inhibits the reaction [lipopolysaccharide, E. coli O26-B6 results in increased expression of PTGS2 mRNA] (PMID 22542583)
- paeonol inhibits the reaction [lipopolysaccharide, E. coli O26-B6 results in increased expression of PTGS2 protein] (PMID 22542583)
- pyrrolidine dithiocarbamic acid inhibits the reaction [lipopolysaccharide, E. coli O26-B6 results in increased expression of PTGS2 mRNA] (PMID 21565208)
